Organism: Homo sapiens

Regulation collected from pathway and interaction resources:
1. FOXP3 (Forkhead box protein P3) regulates transcription of [this gene product] [HTRIdb; PMID 20554955]

Intercellular roles and location: intracellular

Target: GOLGA8H
Identifier: P0CJ92
Protein name: Golgin subfamily A member 8H